Mercury (part 1 of 2)
Mus musculus, Comparative Toxicogenomics Database, MeSH D008628

Mercury analog results in decreased expression of mRNA:
- Adck5, Aldh5a1, Atxn3, Atxn7l3, Cadm2, Capns1, Carns1, Cavin2, Cbx7, Cdkl2, Chac1, Cmbl, Crip1, Cul4b, Eif4g1, Fam184b, Frmd6, Gatad2b, Gmppb, Golga1, Golga3, Gorasp1, Gtpbp8, Gxylt2, H2bc27, Hint3, Il33, Isg15, Kdelr2, Lamc1, Leng9, Limd1, Lims2, Lmbr1, Lsm5, Lzts2, Mrps23, Msl3, Myo1b, Mzf1, Ncapd3, Nsrp1, Pfdn4, Plxnb3, Pms1, Prkcq, Prpf31, Prpf40a, Ptbp1, Ptov1, Pvalb, Rbm22, Rpp21, Rps6kc1, S100a4, Sirt5, Slc18a2, Snhg10, Sos1, Srpk3, Stk24, Them6, Thumpd2, Tns2, Tuba8, Txndc11, Ube2l3, Usp53, Vasp, Vps36, Ywhaq, Zfand3, Zfhx4 (PMID 25056781)

Mercury results in increased expression of mRNA:
- Ifng, Il1b, Nlrp3, Tnf (PMID 25237059)
- Gsta1, Nfe2l2, Nqo1 (PMID 16243960)
- Mt1, Mt2, Mt3 (PMID 17018868)
- Ccl12, Ccl3 (PMID 30103553)
- Cyp1a1, Hmox1 (PMID 15297030)
- Il13, Muc2 (PMID 37137463)
- Il10 (PMID 16045731)
- Saa1 (PMID 21628964)
- Xist (PMID 22008530)

Mercury results in decreased expression of mRNA:
- Akt1s1, Def8, Hsf2, Pcdhb4, Pde1a, Ppp3cb, Rtp3, Tes, Thumpd3, Wipi1 (PMID 22008530)
- Ocln, Tjp1 (PMID 37137463)
- Ogg1, Rad18 (PMID 22641096)
- Catsper2 (PMID 29549816)

Mercury results in increased expression of protein:
- Il1b, Ltf, Tnf (PMID 37137463)
- Mt1, Mt2, Mt3 (PMID 15138662)
- Cryab (PMID 15590893)
- Cyp1b1 (PMID 22579925)
- Nqo1 (PMID 18752316)

Mercury results in increased activity of protein:
- Cyp1a1, Cyp1a2 (PMID 22579925)
- Cryz (PMID 15297030)
- Ctsb (PMID 25237059)
- Nqo1 (PMID 16243960)

Mercury affects the expression of mRNA:
- Ifng, Myc, Tnf (PMID 12928768)

Mercury results in increased phosphorylation of protein:
- Mapk1, Mapk3, Pld1 (PMID 21994240)

Mercury binds to protein:
- Mt1, Mt2 (PMID 15603537)
- Mt3 (PMID 15782327)

Mercury results in decreased activity of protein:
- Alad (PMID 12499120)
- Eif2ak1 (PMID 17689536)

Mercury results in decreased secretion of protein:
- Ifng, Il4 (PMID 15910788)

Mercury analog results in increased expression of mRNA:
- Prdx6, Purb (PMID 25056781)

Mercury results in increased export of protein:
- Alb (PMID 37137463)

Mercury results in increased stability of protein:
- Cyp1a1 (PMID 16093525)

Mercury affects the activity of protein:
- Gsta2 (PMID 15297030)

Mercury affects the expression of protein:
- Ifng (PMID 15910788)

Mercury results in increased expression of:
- Il6 (PMID 23742082)

Mercury affects the folding of protein:
- Trp53 (PMID 8467489)

Interactions in context:
- [Cadmium co-treated with Arsenic co-treated with Mercury co-treated with Diclofenac co-treated with flumequine] results in decreased expression of ABCB11 mRNA (PMID 38945390)
- Sodium Selenite promotes the reaction [[Cadmium co-treated with Arsenic co-treated with Mercury co-treated with Diclofenac co-treated with flumequine] results in decreased expression of ABCB11 mRNA] (PMID 38945390)
- ABCC2 gene mutant form affects the susceptibility to Mercury (PMID 25145654)
- ABCC2 protein results in increased export of Mercury (PMID 25145654)
- Mercury results in increased activity of [AHR protein binds to ARNT protein] (PMID 16093525)
- Sodium Selenite inhibits the reaction [Mercury results in decreased activity of ALAD protein] (PMID 12499120)
- [zinc chloride inhibits the reaction [Mercuric Chloride results in decreased activity of ALAD protein]] which affects the abundance of Mercury (PMID 14615064)
- [Cadmium co-treated with Arsenic co-treated with Mercury co-treated with Diclofenac co-treated with flumequine] results in decreased expression of ALB protein (PMID 38945390)
- CASP1 gene mutant form inhibits the reaction [[Mercuric Chloride results in increased abundance of Mercury] which results in increased expression of IL4 mRNA] (PMID 28453771)
- CASP1 gene mutant form inhibits the reaction [[Mercuric Chloride results in increased abundance of Mercury] which results in increased expression of TNF mRNA] (PMID 28453771)
- [Cadmium co-treated with Arsenic co-treated with Mercury co-treated with Diclofenac co-treated with flumequine] results in decreased activity of CAT1 protein (PMID 38945390)
- [Cadmium co-treated with Arsenic co-treated with Mercury co-treated with Diclofenac co-treated with flumequine] results in decreased expression of CAT1 mRNA (PMID 38945390)
- [Sodium Selenite co-treated with Cadmium co-treated with Arsenic co-treated with Mercury co-treated with Diclofenac co-treated with flumequine] results in decreased activity of CAT1 protein (PMID 38945390)
- Sodium Selenite promotes the reaction [[Cadmium co-treated with Arsenic co-treated with Mercury co-treated with Diclofenac co-treated with flumequine] results in decreased expression of CAT1 mRNA] (PMID 38945390)
- MT3 protein affects the reaction [Mercury results in increased expression of CCL3 mRNA] (PMID 30103553)
- [MT3 protein affects the susceptibility to Mercury] which affects the expression of CCL7 mRNA (PMID 30103553)
- [arsenite co-treated with Cadmium] promotes the reaction [Mercury results in increased expression of CRYAB protein] (PMID 15590893)
- [arsenite co-treated with Mercury] promotes the reaction [Cadmium results in increased expression of CRYAB protein] (PMID 15590893)
- CRYAB protein results in decreased susceptibility to Mercury (PMID 15590893)
- [Mercury co-treated with Cadmium] promotes the reaction [arsenite results in increased expression of CRYAB protein] (PMID 15590893)
- Mercury promotes the reaction [Benzo(a)pyrene results in increased activity of CRYZ protein] (PMID 15297030)
- Mercury promotes the reaction [Benzo(a)pyrene results in increased expression of CRYZ mRNA] (PMID 15297030)
- Mercury promotes the reaction [beta-Naphthoflavone results in increased activity of CRYZ protein] (PMID 15297030)
- Mercury promotes the reaction [beta-Naphthoflavone results in increased expression of CRYZ mRNA] (PMID 15297030)
- Mercury promotes the reaction [Methylcholanthrene results in increased activity of CRYZ protein] (PMID 15297030)
- Mercury promotes the reaction [Methylcholanthrene results in increased expression of CRYZ mRNA] (PMID 15297030)
- Mercury promotes the reaction [Tetrachlorodibenzodioxin results in increased activity of CRYZ protein] (PMID 15297030)
- Mercury promotes the reaction [Tetrachlorodibenzodioxin results in increased expression of CRYZ mRNA] (PMID 15297030)
- benzyloxycarbonylleucyl-leucyl-leucine aldehyde promotes the reaction [Mercury results in increased expression of CYP1A1 mRNA] (PMID 16093525)
- Buthionine Sulfoximine promotes the reaction [Mercury inhibits the reaction [Tetrachlorodibenzodioxin results in increased expression of CYP1A1 protein]] (PMID 18078826)
- Cycloheximide promotes the reaction [Mercury results in increased expression of CYP1A1 mRNA] (PMID 16093525)
- Dactinomycin inhibits the reaction [Mercury results in increased expression of CYP1A1 mRNA] (PMID 16093525)
- Mercury affects the reaction [Tetrachlorodibenzodioxin results in increased expression of CYP1A1 mRNA] (PMID 23231920)
- [Mercury co-treated with methylmercuric chloride] inhibits the reaction [Tetrachlorodibenzodioxin results in increased expression of CYP1A1 mRNA] (PMID 36245390)
- Mercury inhibits the reaction [Benzo(a)pyrene results in increased activity of CYP1A1 protein] (PMID 15297030)
- Mercury inhibits the reaction [beta-Naphthoflavone results in increased activity of CYP1A1 protein] (PMID 15297030)
- Mercury inhibits the reaction [Methylcholanthrene results in increased activity of CYP1A1 protein] (PMID 15297030)
- Mercury inhibits the reaction [Tetrachlorodibenzodioxin results in increased activity of CYP1A1 protein] (PMID 15297030, 22579925, 23231920)
- Mercury inhibits the reaction [Tetrachlorodibenzodioxin results in increased expression of and results in increased activity of CYP1A1 protein] (PMID 36245390)
- Mercury inhibits the reaction [Tetrachlorodibenzodioxin results in increased expression of CYP1A1 mRNA] (PMID 23231920)
- Mercury inhibits the reaction [Tetrachlorodibenzodioxin results in increased expression of CYP1A1 protein] (PMID 18078826)
- Mercury promotes the reaction [Benzo(a)pyrene results in increased expression of CYP1A1 mRNA] (PMID 15297030)
- Mercury promotes the reaction [Benzo(a)pyrene results in increased expression of CYP1A1 protein] (PMID 15297030)
- Mercury promotes the reaction [beta-Naphthoflavone results in increased expression of CYP1A1 mRNA] (PMID 15297030)
- Mercury promotes the reaction [beta-Naphthoflavone results in increased expression of CYP1A1 protein] (PMID 15297030)
- Mercury promotes the reaction [Methylcholanthrene results in increased expression of CYP1A1 mRNA] (PMID 15297030)
- Mercury promotes the reaction [Methylcholanthrene results in increased expression of CYP1A1 protein] (PMID 15297030)
- Mercury promotes the reaction [Tetrachlorodibenzodioxin results in increased activity of CYP1A1 protein] (PMID 23231920)
- Mercury promotes the reaction [Tetrachlorodibenzodioxin results in increased expression of CYP1A1 mRNA] (PMID 15297030, 16093525, 22579925)
- Mercury promotes the reaction [Tetrachlorodibenzodioxin results in increased expression of CYP1A1 protein] (PMID 15297030)
- pyrazolanthrone inhibits the reaction [Mercury results in increased expression of CYP1A1 mRNA] (PMID 18078826)
- pyrazolanthrone promotes the reaction [Mercury inhibits the reaction [Tetrachlorodibenzodioxin results in increased expression of CYP1A1 protein]] (PMID 18078826)
- pyrrolidine dithiocarbamic acid inhibits the reaction [Mercury inhibits the reaction [Tetrachlorodibenzodioxin results in increased expression of CYP1A1 protein]] (PMID 18078826)
- pyrrolidine dithiocarbamic acid promotes the reaction [Mercury results in increased expression of CYP1A1 mRNA] (PMID 18078826)
- Tetradecanoylphorbol Acetate inhibits the reaction [Mercury results in increased expression of CYP1A1 mRNA] (PMID 18078826)
- Tetradecanoylphorbol Acetate promotes the reaction [Mercury inhibits the reaction [Tetrachlorodibenzodioxin results in increased expression of CYP1A1 protein]] (PMID 18078826)
- U 0126 inhibits the reaction [Mercury inhibits the reaction [Tetrachlorodibenzodioxin results in increased expression of CYP1A1 protein]] (PMID 18078826)
- U 0126 promotes the reaction [Mercury results in increased expression of CYP1A1 mRNA] (PMID 18078826)
- Mercury affects the reaction [Tetrachlorodibenzodioxin results in increased expression of CYP1A2 mRNA] (PMID 23231920)
- [Mercury co-treated with methylmercuric chloride] inhibits the reaction [Tetrachlorodibenzodioxin results in increased expression of CYP1A2 mRNA] (PMID 36245390)
- Mercury inhibits the reaction [Tetrachlorodibenzodioxin results in increased activity of CYP1A2 protein] (PMID 22579925)
- Mercury inhibits the reaction [Tetrachlorodibenzodioxin results in increased expression of and results in increased activity of CYP1A2 protein] (PMID 36245390)
- Mercury promotes the reaction [Tetrachlorodibenzodioxin results in increased expression of CYP1A2 mRNA] (PMID 22579925)
- Mercury affects the reaction [Tetrachlorodibenzodioxin results in increased expression of CYP1B1 mRNA] (PMID 23231920)
- Mercury inhibits the reaction [Tetrachlorodibenzodioxin results in increased expression of CYP1B1 protein] (PMID 22579925)
- Mercury promotes the reaction [Tetrachlorodibenzodioxin results in increased activity of CYP1B1 protein] (PMID 23231920)
- Mercury promotes the reaction [Tetrachlorodibenzodioxin results in increased expression of CYP1B1 mRNA] (PMID 22579925)
- Mercury promotes the reaction [Tetrachlorodibenzodioxin results in increased expression of CYP1B1 protein] (PMID 22579925)
- [Cadmium co-treated with Arsenic co-treated with Mercury co-treated with Diclofenac co-treated with flumequine] results in decreased expression of CYP27A1 mRNA (PMID 38945390)
- [Sodium Selenite co-treated with Cadmium co-treated with Arsenic co-treated with Mercury co-treated with Diclofenac co-treated with flumequine] results in decreased expression of CYP27A1 mRNA (PMID 38945390)
- [Cadmium co-treated with Arsenic co-treated with Mercury co-treated with Diclofenac co-treated with flumequine] results in decreased expression of CYP7A1 mRNA (PMID 38945390)
- Sodium Selenite inhibits the reaction [[Cadmium co-treated with Arsenic co-treated with Mercury co-treated with Diclofenac co-treated with flumequine] results in decreased expression of CYP7A1 mRNA] (PMID 38945390)
- Nitric Oxide inhibits the reaction [Mercury results in decreased activity of EIF2AK1 protein] (PMID 17689536)
- FCER1G protein affects the susceptibility to Mercury (PMID 20976163)
- IFNG gene mutant form inhibits the reaction [[Mercuric Chloride results in increased abundance of Mercury] which results in increased expression of FCGR1 mRNA] (PMID 28453771)
- IL6 gene mutant form inhibits the reaction [[Mercuric Chloride results in increased abundance of Mercury] which results in increased expression of FCGR1 mRNA] (PMID 28453771)
- [Mercuric Chloride results in increased abundance of Mercury] which results in increased expression of FCGR1 mRNA (PMID 28453771)
- [Cadmium co-treated with Arsenic co-treated with Mercury co-treated with Diclofenac co-treated with flumequine] results in increased activity of G6PD2 protein (PMID 38945390)
- [Sodium Selenite co-treated with Cadmium co-treated with Arsenic co-treated with Mercury co-treated with Diclofenac co-treated with flumequine] results in increased activity of G6PD2 protein (PMID 38945390)
- [Cadmium co-treated with Arsenic co-treated with Mercury co-treated with Diclofenac co-treated with flumequine] results in decreased expression of GAPDH mRNA (PMID 38945390)
- Sodium Selenite promotes the reaction [[Cadmium co-treated with Arsenic co-treated with Mercury co-treated with Diclofenac co-treated with flumequine] results in decreased expression of GAPDH mRNA] (PMID 38945390)
- [Cadmium co-treated with Arsenic co-treated with Mercury co-treated with Diclofenac co-treated with flumequine] results in increased expression of GPT protein (PMID 38945390)
- Sodium Selenite inhibits the reaction [[Cadmium co-treated with Arsenic co-treated with Mercury co-treated with Diclofenac co-treated with flumequine] results in increased expression of GPT protein] (PMID 38945390)
- [Cadmium co-treated with Arsenic co-treated with Mercury co-treated with Diclofenac co-treated with flumequine] results in decreased expression of GPX1 mRNA (PMID 38945390)
- Sodium Selenite promotes the reaction [[Cadmium co-treated with Arsenic co-treated with Mercury co-treated with Diclofenac co-treated with flumequine] results in decreased expression of GPX1 mRNA] (PMID 38945390)
- [Cadmium co-treated with Arsenic co-treated with Mercury co-treated with Diclofenac co-treated with flumequine] results in increased expression of GPX3 mRNA (PMID 38945390)
- Sodium Selenite promotes the reaction [[Cadmium co-treated with Arsenic co-treated with Mercury co-treated with Diclofenac co-treated with flumequine] results in increased expression of GPX3 mRNA] (PMID 38945390)
- [Sodium Selenite co-treated with Cadmium co-treated with Arsenic co-treated with Mercury co-treated with Diclofenac co-treated with flumequine] results in decreased expression of GPX4 mRNA (PMID 38945390)
- benzyloxycarbonylleucyl-leucyl-leucine aldehyde inhibits the reaction [Cycloheximide inhibits the reaction [Mercury results in increased expression of GSTA1 mRNA]] (PMID 16243960)
- Cycloheximide inhibits the reaction [Mercury results in increased expression of GSTA1 mRNA] (PMID 16243960)
- Dactinomycin inhibits the reaction [Mercury results in increased expression of GSTA1 mRNA] (PMID 16243960)
- Mercury inhibits the reaction [Tetrachlorodibenzodioxin results in increased activity of GSTA1 protein] (PMID 16243960)
- Mercury promotes the reaction and results in increased expression of Tetrachlorodibenzodioxin promotes the reaction and results in increased expression of GSTA1 mRNA (PMID 22579925)
- Mercury promotes the reaction [Tetrachlorodibenzodioxin results in increased expression of and results in increased activity of GSTA1 protein] (PMID 22579925)
- Mercury promotes the reaction [Tetrachlorodibenzodioxin results in increased expression of GSTA1 mRNA] (PMID 16243960)
- Mercury results in increased expression of and results in increased activity of GSTA1 protein (PMID 22579925)
- NFE2L2 protein affects the reaction [Mercury results in increased expression of GSTA1 mRNA] (PMID 16243960)
- Mercury inhibits the reaction [Benzo(a)pyrene results in increased activity of GSTA2 protein] (PMID 15297030)
- Mercury inhibits the reaction [beta-Naphthoflavone results in increased activity of GSTA2 protein] (PMID 15297030)
- Mercury promotes the reaction [Benzo(a)pyrene results in increased expression of GSTA2 mRNA] (PMID 15297030)
- Mercury promotes the reaction [beta-Naphthoflavone results in increased expression of GSTA2 mRNA] (PMID 15297030)
- Mercury promotes the reaction [Methylcholanthrene results in increased expression of GSTA2 mRNA] (PMID 15297030)
- Mercury promotes the reaction [Tetrachlorodibenzodioxin results in increased expression of GSTA2 mRNA] (PMID 15297030)
- [Cadmium co-treated with Arsenic co-treated with Mercury co-treated with Diclofenac co-treated with flumequine] results in increased expression of HMGCR mRNA (PMID 38945390)
- Sodium Selenite inhibits the reaction [[Cadmium co-treated with Arsenic co-treated with Mercury co-treated with Diclofenac co-treated with flumequine] results in increased expression of HMGCR mRNA] (PMID 38945390)
- [Benzo(a)pyrene co-treated with Mercury] results in increased expression of HMOX1 mRNA (PMID 15297030)
- [beta-Naphthoflavone co-treated with Mercury] results in increased expression of HMOX1 mRNA (PMID 15297030)
- [Cadmium co-treated with Arsenic co-treated with Mercury co-treated with Diclofenac co-treated with flumequine] results in increased expression of HMOX1 mRNA (PMID 38945390)
- [Mercury co-treated with Tetrachlorodibenzodioxin] results in increased expression of HMOX1 protein (PMID 36245390)
- Mercury inhibits the reaction [Tetrachlorodibenzodioxin results in decreased expression of HMOX1 protein] (PMID 22579925)
- Mercury promotes the reaction [Tetrachlorodibenzodioxin results in increased expression of HMOX1 mRNA] (PMID 22579925)
- Mercury results in increased expression of and results in increased activity of HMOX1 protein (PMID 22579925)
- [Methylcholanthrene co-treated with Mercury] results in increased expression of HMOX1 mRNA (PMID 15297030)
- pyrazolanthrone inhibits the reaction [Mercury results in increased expression of HMOX1 mRNA] (PMID 18078826)
- pyrrolidine dithiocarbamic acid promotes the reaction [Mercury results in increased expression of HMOX1 mRNA] (PMID 18078826)
- SB 203580 inhibits the reaction [Mercury results in increased expression of HMOX1 mRNA] (PMID 18078826)
- [Sodium Selenite co-treated with Cadmium co-treated with Arsenic co-treated with Mercury co-treated with Diclofenac co-treated with flumequine] results in increased expression of HMOX1 mRNA (PMID 38945390)
- [Tetrachlorodibenzodioxin co-treated with Mercury] results in increased expression of HMOX1 mRNA (PMID 15297030, 23231920)
- Tetrachlorodibenzodioxin promotes the reaction [Mercury results in increased expression of HMOX1 mRNA] (PMID 23231920, 36245390)
- Tetradecanoylphorbol Acetate inhibits the reaction [Mercury results in increased expression of HMOX1 mRNA] (PMID 18078826)
- U 0126 promotes the reaction [Mercury results in increased expression of HMOX1 mRNA] (PMID 18078826)
- [Mercuric Chloride results in increased abundance of Mercury] which results in increased expression of IFI44 mRNA (PMID 28453771)
- IFNG gene mutant form inhibits the reaction [[Mercuric Chloride results in increased abundance of Mercury] which results in increased expression of IL4 mRNA] (PMID 28453771)
- IFNG gene mutant form inhibits the reaction [[Mercuric Chloride results in increased abundance of Mercury] which results in increased expression of IRF1 mRNA] (PMID 28453771)
- IFNG gene mutant form inhibits the reaction [[Mercuric Chloride results in increased abundance of Mercury] which results in increased expression of IRF8 mRNA] (PMID 28453771)
- IFNG gene mutant form inhibits the reaction [[Mercuric Chloride results in increased abundance of Mercury] which results in increased expression of TNF mRNA] (PMID 28453771)
- IL6 gene mutant form inhibits the reaction [[Mercuric Chloride results in increased abundance of Mercury] which results in increased expression of IFNG mRNA] (PMID 28453771)
- [Mercuric Chloride results in increased abundance of Mercury] which results in increased expression of IFNG protein (PMID 28453771)
- N-(3-propylcarbamoyloxirane-2-carbonyl)-isoleucyl-proline inhibits the reaction [Mercury results in increased expression of IFNG mRNA] (PMID 25237059)
- IFNGR1 affects the susceptibility to Mercury (PMID 22578563)
- [Mercuric Chloride results in increased abundance of Mercury] which results in increased expression of IL1B mRNA (PMID 28453771)
- N-(3-propylcarbamoyloxirane-2-carbonyl)-isoleucyl-proline inhibits the reaction [Mercury results in increased expression of IL1B mRNA] (PMID 25237059)
- IL6 gene mutant form inhibits the reaction [[Mercuric Chloride results in increased abundance of Mercury] which results in increased expression of IL4 mRNA] (PMID 28453771)
- [Mercuric Chloride results in increased abundance of Mercury] which results in increased expression of IL4 mRNA (PMID 28453771)
- IL6 gene mutant form inhibits the reaction [[Mercuric Chloride results in increased abundance of Mercury] which results in increased expression of IRF1 mRNA] (PMID 28453771)
- IL6 gene mutant form inhibits the reaction [[Mercuric Chloride results in increased abundance of Mercury] which results in increased expression of IRF8 mRNA] (PMID 28453771)
- IL6 gene mutant form inhibits the reaction [[Mercuric Chloride results in increased abundance of Mercury] which results in increased expression of TNF mRNA] (PMID 28453771)
- [Mercuric Chloride results in increased abundance of Mercury] which results in increased expression of IL6 mRNA (PMID 28453771)
- Salicylic Acid inhibits the reaction [Mercury results in increased expression of IL6] (PMID 23742082)
- [Mercuric Chloride results in increased abundance of Mercury] inhibits the reaction [Glucose results in increased secretion of INS1 protein] (PMID 33038468)
- IRF1 affects the susceptibility to Mercury (PMID 22578563)
- [Mercuric Chloride results in increased abundance of Mercury] which results in increased expression of IRF1 mRNA (PMID 28453771)
- [Mercuric Chloride results in increased abundance of Mercury] which results in increased expression of IRF8 mRNA (PMID 28453771)
- [Cadmium co-treated with Mercury] results in increased phosphorylation of IRS1 protein (PMID 30629257)
- [Copper co-treated with Lead co-treated with Cadmium co-treated with Zinc co-treated with Mercury co-treated with Chromium co-treated with Manganese co-treated with Nickel] results in increased expression of JUN protein (PMID 28035397)
- Mercury results in increased phosphorylation of and results in increased activity of LYN protein (PMID 24440445)
- [Mercuric Chloride results in increased abundance of Mercury] which results in increased expression of MSR1 mRNA (PMID 28453771)
- [Cadmium co-treated with Arsenic co-treated with Mercury co-treated with Diclofenac co-treated with flumequine] results in increased expression of MT1 mRNA (PMID 38945390)
- [MT1 co-treated with MT2] affects the susceptibility to Mercury (PMID 22008530)
- MT1 gene mutant form results in increased susceptibility to Mercury (PMID 15782327)
- [Sodium Selenite co-treated with Cadmium co-treated with Arsenic co-treated with Mercury co-treated with Diclofenac co-treated with flumequine] results in increased expression of MT1 mRNA (PMID 38945390)
- [Cadmium co-treated with Arsenic co-treated with Mercury co-treated with Diclofenac co-treated with flumequine] results in increased expression of MT2 mRNA (PMID 38945390)
- MT2 gene mutant form results in increased susceptibility to Mercury (PMID 15782327)
- [MT3 protein affects the susceptibility to Mercury] which affects the expression of MT2 mRNA (PMID 30103553)
- [Sodium Selenite co-treated with Cadmium co-treated with Arsenic co-treated with Mercury co-treated with Diclofenac co-treated with flumequine] results in increased expression of MT2 mRNA (PMID 38945390)
- MT3 protein affects the susceptibility to Mercury (PMID 30103553)
- NFE2L2 protein affects the reaction [Mercury results in increased expression of NQO1 mRNA] (PMID 16243960)
- N-(3-propylcarbamoyloxirane-2-carbonyl)-isoleucyl-proline inhibits the reaction [Mercury results in increased expression of NLRP3 mRNA] (PMID 25237059)
- benzyloxycarbonylleucyl-leucyl-leucine aldehyde inhibits the reaction [Cycloheximide inhibits the reaction [Mercury results in increased expression of NQO1 mRNA]] (PMID 16243960)
- Buthionine Sulfoximine promotes the reaction [Mercury results in increased expression of NQO1 mRNA] (PMID 18752316)
- Buthionine Sulfoximine promotes the reaction [Mercury results in increased expression of NQO1 protein] (PMID 18752316)
- Cycloheximide inhibits the reaction [Mercury results in increased expression of NQO1 mRNA] (PMID 16243960)
- Dactinomycin inhibits the reaction [Mercury results in increased expression of NQO1 mRNA] (PMID 16243960)
- Mercury promotes the reaction [Tetrachlorodibenzodioxin results in increased activity of NQO1 protein] (PMID 16243960)
- Mercury promotes the reaction [Tetrachlorodibenzodioxin results in increased expression of NQO1 mRNA] (PMID 16243960, 22579925)
